1-Methyl-3-isobutylxanthine (part 11 of 34)
Homo sapiens, Comparative Toxicogenomics Database, MeSH D015056

- [INS protein co-treated with Dexamethasone co-treated with 1-Methyl-3-isobutylxanthine co-treated with Indomethacin co-treated with bisphenol S] results in increased expression of FAP mRNA (PMID 28628672)
- [INS protein co-treated with Dexamethasone co-treated with 1-Methyl-3-isobutylxanthine co-treated with Indomethacin co-treated with bisphenol A] results in decreased expression of FAR2 mRNA (PMID 28628672)
- [INS protein co-treated with Dexamethasone co-treated with 1-Methyl-3-isobutylxanthine co-treated with Indomethacin co-treated with bisphenol F] results in decreased expression of FARSA mRNA (PMID 28628672)
- [1-Methyl-3-isobutylxanthine co-treated with Dexamethasone co-treated with INS protein] results in increased expression of FASN mRNA (PMID 26200599)
- Dichlorodiphenyl Dichloroethylene promotes the reaction [[1-Methyl-3-isobutylxanthine co-treated with Dexamethasone co-treated with INS protein] results in increased expression of FASN mRNA] (PMID 26200599)
- FASN protein results in decreased susceptibility to [INS protein co-treated with 1-Methyl-3-isobutylxanthine co-treated with Dexamethasone] (PMID 26670611)
- Orlistat inhibits the reaction [[Rosiglitazone co-treated with TF protein co-treated with INS protein co-treated with Dexamethasone co-treated with 1-Methyl-3-isobutylxanthine co-treated with Hydrocortisone co-treated with Triiodothyronine] results in increased expression of FASN mRNA] (PMID 33476690)
- [Rosiglitazone co-treated with TF protein co-treated with INS protein co-treated with Dexamethasone co-treated with 1-Methyl-3-isobutylxanthine co-treated with Hydrocortisone co-treated with Triiodothyronine] results in increased expression of FASN mRNA (PMID 33476690)
- Rosmarinic Acid inhibits the reaction [[Rosiglitazone co-treated with TF protein co-treated with INS protein co-treated with Dexamethasone co-treated with 1-Methyl-3-isobutylxanthine co-treated with Hydrocortisone co-treated with Triiodothyronine] results in increased expression of FASN mRNA] (PMID 33476690)
- [Vitamin D co-treated with bisphenol A co-treated with 1-Methyl-3-isobutylxanthine co-treated with Dexamethasone co-treated with INS protein] affects the expression of FASN mRNA (PMID 33836827)
- [INS protein co-treated with Dexamethasone co-treated with 1-Methyl-3-isobutylxanthine co-treated with Indomethacin co-treated with bisphenol A] results in decreased expression of FASTKD2 mRNA (PMID 28628672)
- [INS protein co-treated with Dexamethasone co-treated with 1-Methyl-3-isobutylxanthine co-treated with Indomethacin co-treated with bisphenol A] results in decreased expression of FAT1 mRNA (PMID 28628672)
- [INS protein co-treated with Dexamethasone co-treated with 1-Methyl-3-isobutylxanthine co-treated with Indomethacin co-treated with bisphenol F] results in decreased expression of FAT1 mRNA (PMID 28628672)
- [INS protein co-treated with Dexamethasone co-treated with 1-Methyl-3-isobutylxanthine co-treated with Indomethacin co-treated with bisphenol A] results in increased expression of FAXDC2 mRNA (PMID 28628672)
- [INS protein co-treated with Dexamethasone co-treated with 1-Methyl-3-isobutylxanthine co-treated with Indomethacin co-treated with bisphenol A] results in increased expression of FBLN1 mRNA (PMID 28628672)
- [INS protein co-treated with Dexamethasone co-treated with 1-Methyl-3-isobutylxanthine co-treated with Indomethacin co-treated with bisphenol F] results in increased expression of FBLN1 mRNA (PMID 28628672)
- [INS protein co-treated with Dexamethasone co-treated with 1-Methyl-3-isobutylxanthine co-treated with Indomethacin co-treated with bisphenol A] results in decreased expression of FBN2 mRNA (PMID 28628672)
- [INS protein co-treated with Dexamethasone co-treated with 1-Methyl-3-isobutylxanthine co-treated with Indomethacin co-treated with bisphenol F] results in decreased expression of FBN2 mRNA (PMID 28628672)
- [INS protein co-treated with Dexamethasone co-treated with 1-Methyl-3-isobutylxanthine co-treated with Indomethacin] results in increased expression of FBN2 mRNA (PMID 28628672)
- [INS protein co-treated with Dexamethasone co-treated with 1-Methyl-3-isobutylxanthine co-treated with Indomethacin co-treated with bisphenol A] results in increased expression of FBXL14 mRNA (PMID 28628672)
- [INS protein co-treated with Dexamethasone co-treated with 1-Methyl-3-isobutylxanthine co-treated with Indomethacin co-treated with bisphenol S] results in decreased expression of FBXL15 mRNA (PMID 28628672)
- [INS protein co-treated with Dexamethasone co-treated with 1-Methyl-3-isobutylxanthine co-treated with Indomethacin co-treated with bisphenol A] results in increased expression of FBXL3 mRNA (PMID 28628672)
- [INS protein co-treated with Dexamethasone co-treated with 1-Methyl-3-isobutylxanthine co-treated with Indomethacin co-treated with bisphenol A] results in increased expression of FBXL7 mRNA (PMID 28628672)
- [INS protein co-treated with Dexamethasone co-treated with 1-Methyl-3-isobutylxanthine co-treated with Indomethacin co-treated with bisphenol A] results in increased expression of FBXO3 mRNA (PMID 28628672)
- [INS protein co-treated with Dexamethasone co-treated with 1-Methyl-3-isobutylxanthine co-treated with Indomethacin co-treated with bisphenol A] results in increased expression of FBXO4 mRNA (PMID 28628672)
- [INS protein co-treated with Dexamethasone co-treated with 1-Methyl-3-isobutylxanthine co-treated with Indomethacin co-treated with bisphenol A] results in decreased expression of FBXO41 mRNA (PMID 28628672)
- [INS protein co-treated with Dexamethasone co-treated with 1-Methyl-3-isobutylxanthine co-treated with Indomethacin co-treated with bisphenol F] results in increased expression of FBXO46 mRNA (PMID 28628672)
- [INS protein co-treated with Dexamethasone co-treated with 1-Methyl-3-isobutylxanthine co-treated with Indomethacin co-treated with bisphenol A] results in increased expression of FBXO8 mRNA (PMID 28628672)
- [INS protein co-treated with Dexamethasone co-treated with 1-Methyl-3-isobutylxanthine co-treated with Indomethacin co-treated with bisphenol A] results in increased expression of FBXW5 mRNA (PMID 28628672)
- [INS protein co-treated with Dexamethasone co-treated with 1-Methyl-3-isobutylxanthine co-treated with Indomethacin co-treated with bisphenol F] results in increased expression of FBXW5 mRNA (PMID 28628672)
- [INS protein co-treated with Dexamethasone co-treated with 1-Methyl-3-isobutylxanthine co-treated with Indomethacin co-treated with bisphenol F] results in decreased expression of FCGBP mRNA (PMID 28628672)
- [INS protein co-treated with Dexamethasone co-treated with 1-Methyl-3-isobutylxanthine co-treated with Indomethacin co-treated with bisphenol S] results in decreased expression of FCGBP mRNA (PMID 28628672)
- [INS protein co-treated with Dexamethasone co-treated with 1-Methyl-3-isobutylxanthine co-treated with Indomethacin co-treated with bisphenol A] results in increased expression of FCGRT mRNA (PMID 28628672)
- [INS protein co-treated with Dexamethasone co-treated with 1-Methyl-3-isobutylxanthine co-treated with Indomethacin co-treated with bisphenol F] results in increased expression of FCGRT mRNA (PMID 28628672)
- [INS protein co-treated with Dexamethasone co-treated with 1-Methyl-3-isobutylxanthine co-treated with Indomethacin co-treated with bisphenol F] results in increased expression of FCHO2 mRNA (PMID 28628672)
- [INS protein co-treated with Dexamethasone co-treated with 1-Methyl-3-isobutylxanthine co-treated with Indomethacin co-treated with bisphenol F] results in decreased expression of FDPSP2 mRNA (PMID 28628672)
- [INS protein co-treated with Dexamethasone co-treated with 1-Methyl-3-isobutylxanthine co-treated with Indomethacin co-treated with bisphenol F] results in increased expression of FEM1A mRNA (PMID 28628672)
- [INS protein co-treated with Dexamethasone co-treated with 1-Methyl-3-isobutylxanthine co-treated with Indomethacin co-treated with bisphenol S] results in increased expression of FEM1A mRNA (PMID 28628672)
- [INS protein co-treated with Dexamethasone co-treated with 1-Methyl-3-isobutylxanthine co-treated with Indomethacin co-treated with bisphenol A] results in decreased expression of FER1L4 mRNA (PMID 28628672)
- [INS protein co-treated with Dexamethasone co-treated with 1-Methyl-3-isobutylxanthine co-treated with Indomethacin co-treated with bisphenol F] results in decreased expression of FERMT1 mRNA (PMID 28628672)
- [INS protein co-treated with Dexamethasone co-treated with 1-Methyl-3-isobutylxanthine co-treated with Indomethacin co-treated with bisphenol A] results in increased expression of FES mRNA (PMID 28628672)
- [INS protein co-treated with Dexamethasone co-treated with 1-Methyl-3-isobutylxanthine co-treated with Indomethacin co-treated with bisphenol S] results in decreased expression of FGD4 mRNA (PMID 28628672)
- [INS protein co-treated with Dexamethasone co-treated with 1-Methyl-3-isobutylxanthine co-treated with Indomethacin co-treated with bisphenol F] results in increased expression of FGF4 mRNA (PMID 28628672)
- [INS protein co-treated with Dexamethasone co-treated with 1-Methyl-3-isobutylxanthine co-treated with Indomethacin co-treated with bisphenol S] results in decreased expression of FGFR1 mRNA (PMID 28628672)
- [INS protein co-treated with Dexamethasone co-treated with 1-Methyl-3-isobutylxanthine co-treated with Indomethacin co-treated with bisphenol A] results in increased expression of FGFR3 mRNA (PMID 28628672)
- [INS protein co-treated with Dexamethasone co-treated with 1-Methyl-3-isobutylxanthine co-treated with Indomethacin co-treated with bisphenol S] results in increased expression of FGFR3 mRNA (PMID 28628672)
- [INS protein co-treated with Dexamethasone co-treated with 1-Methyl-3-isobutylxanthine co-treated with Indomethacin co-treated with bisphenol F] results in decreased expression of FGFRL1 mRNA (PMID 28628672)
- [INS protein co-treated with Dexamethasone co-treated with 1-Methyl-3-isobutylxanthine co-treated with Indomethacin co-treated with bisphenol A] results in decreased expression of FGR mRNA (PMID 28628672)
- [INS protein co-treated with Dexamethasone co-treated with 1-Methyl-3-isobutylxanthine co-treated with Indomethacin co-treated with bisphenol F] results in decreased expression of FH mRNA (PMID 28628672)
- [INS protein co-treated with Dexamethasone co-treated with 1-Methyl-3-isobutylxanthine co-treated with Indomethacin co-treated with bisphenol A] results in decreased expression of FHIP1B mRNA (PMID 28628672)
- [INS protein co-treated with Dexamethasone co-treated with 1-Methyl-3-isobutylxanthine co-treated with Indomethacin co-treated with bisphenol A] results in decreased expression of FHOD1 mRNA (PMID 28628672)
- [INS protein co-treated with Dexamethasone co-treated with 1-Methyl-3-isobutylxanthine co-treated with Indomethacin co-treated with bisphenol S] results in decreased expression of FITM2 mRNA (PMID 28628672)
- [INS protein co-treated with Dexamethasone co-treated with 1-Methyl-3-isobutylxanthine co-treated with Indomethacin co-treated with bisphenol A] results in decreased expression of FJX1 mRNA (PMID 28628672)
- [INS protein co-treated with Dexamethasone co-treated with 1-Methyl-3-isobutylxanthine co-treated with Indomethacin co-treated with bisphenol F] results in decreased expression of FJX1 mRNA (PMID 28628672)
- [INS protein co-treated with Dexamethasone co-treated with 1-Methyl-3-isobutylxanthine co-treated with Indomethacin co-treated with bisphenol S] results in decreased expression of FJX1 mRNA (PMID 28628672)
- [INS protein co-treated with Dexamethasone co-treated with 1-Methyl-3-isobutylxanthine co-treated with Indomethacin co-treated with bisphenol F] results in increased expression of FKBP15 mRNA (PMID 28628672)
- [INS protein co-treated with Dexamethasone co-treated with 1-Methyl-3-isobutylxanthine co-treated with Indomethacin co-treated with bisphenol A] results in decreased expression of FKBP1A mRNA (PMID 28628672)
- [INS protein co-treated with Dexamethasone co-treated with 1-Methyl-3-isobutylxanthine co-treated with Indomethacin co-treated with bisphenol A] results in increased expression of FKBP1B mRNA (PMID 28628672)
- [INS protein co-treated with Dexamethasone co-treated with 1-Methyl-3-isobutylxanthine co-treated with Indomethacin co-treated with bisphenol F] results in increased expression of FKBP1B mRNA (PMID 28628672)
- [INS protein co-treated with Dexamethasone co-treated with 1-Methyl-3-isobutylxanthine co-treated with Indomethacin co-treated with bisphenol S] results in decreased expression of FKBP5 mRNA (PMID 28628672)
- [INS protein co-treated with Dexamethasone co-treated with 1-Methyl-3-isobutylxanthine co-treated with Indomethacin] results in increased expression of FKBP5 mRNA (PMID 28628672)
- [INS protein co-treated with Dexamethasone co-treated with 1-Methyl-3-isobutylxanthine co-treated with Indomethacin co-treated with bisphenol A] results in increased expression of FKBP7 mRNA (PMID 28628672)
- [INS protein co-treated with Dexamethasone co-treated with 1-Methyl-3-isobutylxanthine co-treated with Indomethacin co-treated with bisphenol F] results in increased expression of FKBP7 mRNA (PMID 28628672)
- [INS protein co-treated with Dexamethasone co-treated with 1-Methyl-3-isobutylxanthine co-treated with Indomethacin co-treated with bisphenol A] results in increased expression of FKBP9 mRNA (PMID 28628672)
- [INS protein co-treated with Dexamethasone co-treated with 1-Methyl-3-isobutylxanthine co-treated with Indomethacin co-treated with bisphenol F] results in increased expression of FKBP9 mRNA (PMID 28628672)
- [INS protein co-treated with Dexamethasone co-treated with 1-Methyl-3-isobutylxanthine co-treated with Indomethacin co-treated with bisphenol S] results in increased expression of FKBP9 mRNA (PMID 28628672)
- [INS protein co-treated with Dexamethasone co-treated with 1-Methyl-3-isobutylxanthine co-treated with Indomethacin co-treated with bisphenol A] results in increased expression of FLI1 mRNA (PMID 28628672)
- [INS protein co-treated with Dexamethasone co-treated with 1-Methyl-3-isobutylxanthine co-treated with Indomethacin co-treated with bisphenol A] results in decreased expression of FLNB mRNA (PMID 28628672)
- [INS protein co-treated with Dexamethasone co-treated with 1-Methyl-3-isobutylxanthine co-treated with Indomethacin co-treated with bisphenol F] results in decreased expression of FLNB mRNA (PMID 28628672)
- [INS protein co-treated with Dexamethasone co-treated with 1-Methyl-3-isobutylxanthine co-treated with Indomethacin co-treated with bisphenol S] results in decreased expression of FLNB mRNA (PMID 28628672)
- [INS protein co-treated with Dexamethasone co-treated with 1-Methyl-3-isobutylxanthine co-treated with Indomethacin co-treated with bisphenol F] results in decreased expression of FLNC mRNA (PMID 28628672)
- [Dexamethasone co-treated with 8-Bromo Cyclic Adenosine Monophosphate co-treated with 1-Methyl-3-isobutylxanthine] results in increased expression of FLOT1 mRNA (PMID 16997883)
- [INS protein co-treated with Dexamethasone co-treated with 1-Methyl-3-isobutylxanthine co-treated with Indomethacin co-treated with bisphenol A] results in decreased expression of FLOT2 mRNA (PMID 28628672)
- [INS protein co-treated with Dexamethasone co-treated with 1-Methyl-3-isobutylxanthine co-treated with Indomethacin co-treated with bisphenol A] results in increased expression of FLRT2 mRNA (PMID 28628672)
- [INS protein co-treated with Dexamethasone co-treated with 1-Methyl-3-isobutylxanthine co-treated with Indomethacin co-treated with bisphenol S] results in increased expression of FLRT2 mRNA (PMID 28628672)
- [INS protein co-treated with Dexamethasone co-treated with 1-Methyl-3-isobutylxanthine co-treated with Indomethacin co-treated with bisphenol F] results in decreased expression of FMNL2 mRNA (PMID 28628672)
- [INS protein co-treated with Dexamethasone co-treated with 1-Methyl-3-isobutylxanthine co-treated with Indomethacin co-treated with bisphenol F] results in decreased expression of FMO1 mRNA (PMID 28628672)
- [INS protein co-treated with Dexamethasone co-treated with 1-Methyl-3-isobutylxanthine co-treated with Indomethacin co-treated with bisphenol A] results in increased expression of FMO3 mRNA (PMID 28628672)
- [INS protein co-treated with Dexamethasone co-treated with 1-Methyl-3-isobutylxanthine co-treated with Indomethacin] results in increased expression of FMO3 mRNA (PMID 28628672)
- [INS protein co-treated with Dexamethasone co-treated with 1-Methyl-3-isobutylxanthine co-treated with Indomethacin co-treated with bisphenol A] results in increased expression of FMO4 mRNA (PMID 28628672)
- [INS protein co-treated with Dexamethasone co-treated with 1-Methyl-3-isobutylxanthine co-treated with Indomethacin co-treated with bisphenol S] results in increased expression of FMO4 mRNA (PMID 28628672)
- [INS protein co-treated with Dexamethasone co-treated with 1-Methyl-3-isobutylxanthine co-treated with Indomethacin co-treated with bisphenol A] results in increased expression of FMOD mRNA (PMID 28628672)
- [INS protein co-treated with Dexamethasone co-treated with 1-Methyl-3-isobutylxanthine co-treated with Indomethacin co-treated with bisphenol F] results in increased expression of FMOD mRNA (PMID 28628672)
- [INS protein co-treated with Dexamethasone co-treated with 1-Methyl-3-isobutylxanthine co-treated with Indomethacin co-treated with bisphenol A] results in decreased expression of FNBP1 mRNA (PMID 28628672)
- [INS protein co-treated with Dexamethasone co-treated with 1-Methyl-3-isobutylxanthine co-treated with Indomethacin co-treated with bisphenol S] results in decreased expression of FNBP1 mRNA (PMID 28628672)
- [INS protein co-treated with Dexamethasone co-treated with 1-Methyl-3-isobutylxanthine co-treated with Indomethacin co-treated with bisphenol A] results in decreased expression of FNBP4 mRNA (PMID 28628672)
- [INS protein co-treated with Dexamethasone co-treated with 1-Methyl-3-isobutylxanthine co-treated with Indomethacin co-treated with bisphenol A] results in increased expression of FNDC3B mRNA (PMID 28628672)
- [INS protein co-treated with Dexamethasone co-treated with 1-Methyl-3-isobutylxanthine co-treated with Indomethacin co-treated with bisphenol A] results in decreased expression of FOSL1 mRNA (PMID 28628672)
- [INS protein co-treated with Dexamethasone co-treated with 1-Methyl-3-isobutylxanthine co-treated with Indomethacin co-treated with bisphenol F] results in increased expression of FOSL2 mRNA (PMID 28628672)
- [INS protein co-treated with Dexamethasone co-treated with 1-Methyl-3-isobutylxanthine co-treated with Indomethacin co-treated with bisphenol F] results in increased expression of FOXF2 mRNA (PMID 28628672)
- [INS protein co-treated with Dexamethasone co-treated with 1-Methyl-3-isobutylxanthine co-treated with Indomethacin co-treated with bisphenol F] results in increased expression of FOXN2 mRNA (PMID 28628672)
- [INS protein co-treated with Dexamethasone co-treated with 1-Methyl-3-isobutylxanthine co-treated with Indomethacin co-treated with bisphenol F] results in increased expression of FOXN3-AS1 mRNA (PMID 28628672)
- [INS protein co-treated with Dexamethasone co-treated with 1-Methyl-3-isobutylxanthine co-treated with Indomethacin co-treated with bisphenol S] results in increased expression of FOXN3-AS1 mRNA (PMID 28628672)
- [INS protein co-treated with Dexamethasone co-treated with 1-Methyl-3-isobutylxanthine co-treated with Indomethacin] results in increased expression of FOXO1 mRNA (PMID 28628672)
- [INS protein co-treated with Dexamethasone co-treated with 1-Methyl-3-isobutylxanthine co-treated with Indomethacin co-treated with bisphenol A] results in increased expression of FOXP1 mRNA (PMID 28628672)
- [INS protein co-treated with Dexamethasone co-treated with 1-Methyl-3-isobutylxanthine co-treated with Indomethacin co-treated with bisphenol F] results in increased expression of FOXP1 mRNA (PMID 28628672)
- [INS protein co-treated with Dexamethasone co-treated with 1-Methyl-3-isobutylxanthine co-treated with Indomethacin co-treated with bisphenol A] results in decreased expression of FRMD4A mRNA (PMID 28628672)
- [INS protein co-treated with Dexamethasone co-treated with 1-Methyl-3-isobutylxanthine co-treated with Indomethacin co-treated with bisphenol F] results in decreased expression of FRMD4A mRNA (PMID 28628672)
- [INS protein co-treated with Dexamethasone co-treated with 1-Methyl-3-isobutylxanthine co-treated with Indomethacin co-treated with bisphenol S] results in decreased expression of FRMD4A mRNA (PMID 28628672)
- [INS protein co-treated with Dexamethasone co-treated with 1-Methyl-3-isobutylxanthine co-treated with Indomethacin co-treated with bisphenol A] results in decreased expression of FRMPD4 mRNA (PMID 28628672)
- [INS protein co-treated with Dexamethasone co-treated with 1-Methyl-3-isobutylxanthine co-treated with Indomethacin co-treated with bisphenol F] results in decreased expression of FRMPD4 mRNA (PMID 28628672)
- [INS protein co-treated with Dexamethasone co-treated with 1-Methyl-3-isobutylxanthine co-treated with Indomethacin] results in increased expression of FRZB mRNA (PMID 28628672)
- 1-Methyl-3-isobutylxanthine inhibits the reaction [Atrazine inhibits the reaction [FSHB protein results in increased expression of STAR mRNA]] (PMID 28859905)
- 1-Methyl-3-isobutylxanthine inhibits the reaction [T-2 Toxin inhibits the reaction [FSHB protein results in increased expression of LHCGR mRNA]] (PMID 30951242)
- 1-Methyl-3-isobutylxanthine inhibits the reaction [T-2 Toxin inhibits the reaction [FSHB protein results in increased expression of STAR mRNA]] (PMID 30951242)
- [INS protein co-treated with Dexamethasone co-treated with 1-Methyl-3-isobutylxanthine co-treated with Indomethacin co-treated with bisphenol A] results in increased expression of FST mRNA (PMID 28628672)
- [INS protein co-treated with Dexamethasone co-treated with 1-Methyl-3-isobutylxanthine co-treated with Indomethacin co-treated with bisphenol F] results in increased expression of FST mRNA (PMID 28628672)
- [INS protein co-treated with Dexamethasone co-treated with 1-Methyl-3-isobutylxanthine co-treated with Indomethacin co-treated with bisphenol A] results in increased expression of FSTL1 mRNA (PMID 28628672)
- [INS protein co-treated with Dexamethasone co-treated with 1-Methyl-3-isobutylxanthine co-treated with Indomethacin co-treated with bisphenol A] results in increased expression of FTO mRNA (PMID 28628672)
- [INS protein co-treated with Dexamethasone co-treated with 1-Methyl-3-isobutylxanthine co-treated with Indomethacin co-treated with bisphenol F] results in increased expression of FTO mRNA (PMID 28628672)
- [INS protein co-treated with Dexamethasone co-treated with 1-Methyl-3-isobutylxanthine co-treated with Indomethacin co-treated with bisphenol S] results in decreased expression of FTSJ3 mRNA (PMID 28628672)
- [INS protein co-treated with Dexamethasone co-treated with 1-Methyl-3-isobutylxanthine co-treated with Indomethacin co-treated with bisphenol S] results in increased expression of FUBP1 mRNA (PMID 28628672)
- [INS protein co-treated with Dexamethasone co-treated with 1-Methyl-3-isobutylxanthine co-treated with Indomethacin co-treated with bisphenol A] results in increased expression of FUT8 mRNA (PMID 28628672)
- [INS protein co-treated with Dexamethasone co-treated with 1-Methyl-3-isobutylxanthine co-treated with Indomethacin co-treated with bisphenol F] results in increased expression of FUT8 mRNA (PMID 28628672)
- [INS protein co-treated with Dexamethasone co-treated with 1-Methyl-3-isobutylxanthine co-treated with Indomethacin co-treated with bisphenol S] results in increased expression of FUT8 mRNA (PMID 28628672)
- [INS protein co-treated with Dexamethasone co-treated with 1-Methyl-3-isobutylxanthine co-treated with Indomethacin co-treated with bisphenol A] results in increased expression of FUT8-AS1 mRNA (PMID 28628672)
- [INS protein co-treated with Dexamethasone co-treated with 1-Methyl-3-isobutylxanthine co-treated with Indomethacin co-treated with bisphenol A] results in increased expression of FUZ mRNA (PMID 28628672)
- [INS protein co-treated with Dexamethasone co-treated with 1-Methyl-3-isobutylxanthine co-treated with Indomethacin co-treated with bisphenol F] results in increased expression of FUZ mRNA (PMID 28628672)
- [INS protein co-treated with Dexamethasone co-treated with 1-Methyl-3-isobutylxanthine co-treated with Indomethacin co-treated with bisphenol F] results in increased expression of FXN mRNA (PMID 28628672)
- [INS protein co-treated with Dexamethasone co-treated with 1-Methyl-3-isobutylxanthine co-treated with Indomethacin co-treated with bisphenol S] results in increased expression of FXN mRNA (PMID 28628672)
- [INS protein co-treated with Dexamethasone co-treated with 1-Methyl-3-isobutylxanthine co-treated with Indomethacin co-treated with bisphenol A] results in decreased expression of FXYD5 mRNA (PMID 28628672)
- [INS protein co-treated with Dexamethasone co-treated with 1-Methyl-3-isobutylxanthine co-treated with Indomethacin co-treated with bisphenol F] results in decreased expression of FYTTD1 mRNA (PMID 28628672)
- [INS protein co-treated with Dexamethasone co-treated with 1-Methyl-3-isobutylxanthine co-treated with Indomethacin co-treated with bisphenol A] results in increased expression of FZD1 mRNA (PMID 28628672)
- [INS protein co-treated with Dexamethasone co-treated with 1-Methyl-3-isobutylxanthine co-treated with Indomethacin co-treated with bisphenol F] results in increased expression of FZD1 mRNA (PMID 28628672)
- [INS protein co-treated with Dexamethasone co-treated with 1-Methyl-3-isobutylxanthine co-treated with Indomethacin co-treated with bisphenol S] results in increased expression of FZD1 mRNA (PMID 28628672)
- [INS protein co-treated with Dexamethasone co-treated with 1-Methyl-3-isobutylxanthine co-treated with Indomethacin co-treated with bisphenol A] results in increased expression of FZD2 mRNA (PMID 28628672)
- [INS protein co-treated with Dexamethasone co-treated with 1-Methyl-3-isobutylxanthine co-treated with Indomethacin co-treated with bisphenol F] results in increased expression of FZD2 mRNA (PMID 28628672)
- [INS protein co-treated with Dexamethasone co-treated with 1-Methyl-3-isobutylxanthine co-treated with Indomethacin co-treated with bisphenol S] results in decreased expression of FZD2 mRNA (PMID 28628672)
- [INS protein co-treated with Dexamethasone co-treated with 1-Methyl-3-isobutylxanthine co-treated with Indomethacin] results in increased expression of FZD4 mRNA (PMID 28628672)
- [INS protein co-treated with Dexamethasone co-treated with 1-Methyl-3-isobutylxanthine co-treated with Indomethacin co-treated with bisphenol A] results in increased expression of FZD5 mRNA (PMID 28628672)
- [INS protein co-treated with Dexamethasone co-treated with 1-Methyl-3-isobutylxanthine co-treated with Indomethacin co-treated with bisphenol A] results in increased expression of FZD7 mRNA (PMID 28628672)
- [INS protein co-treated with Dexamethasone co-treated with 1-Methyl-3-isobutylxanthine co-treated with Indomethacin co-treated with bisphenol A] results in decreased expression of FZD9 mRNA (PMID 28628672)
- [INS protein co-treated with Dexamethasone co-treated with 1-Methyl-3-isobutylxanthine co-treated with Indomethacin] results in increased expression of G0S2 mRNA (PMID 28628672)
- [INS protein co-treated with Dexamethasone co-treated with 1-Methyl-3-isobutylxanthine co-treated with Indomethacin co-treated with bisphenol S] results in increased expression of GABARAP mRNA (PMID 28628672)
- [INS protein co-treated with Dexamethasone co-treated with 1-Methyl-3-isobutylxanthine co-treated with Indomethacin co-treated with bisphenol S] results in decreased expression of GABRE mRNA (PMID 28628672)
- [INS protein co-treated with Dexamethasone co-treated with 1-Methyl-3-isobutylxanthine co-treated with Indomethacin co-treated with bisphenol F] results in decreased expression of GAK mRNA (PMID 28628672)
- [INS protein co-treated with Dexamethasone co-treated with 1-Methyl-3-isobutylxanthine co-treated with Indomethacin co-treated with bisphenol S] results in decreased expression of GAK mRNA (PMID 28628672)
- [INS protein co-treated with Dexamethasone co-treated with 1-Methyl-3-isobutylxanthine co-treated with Indomethacin co-treated with bisphenol F] results in decreased expression of GALNT11 mRNA (PMID 28628672)
- [INS protein co-treated with Dexamethasone co-treated with 1-Methyl-3-isobutylxanthine co-treated with Indomethacin co-treated with bisphenol F] results in increased expression of GALNT12 mRNA (PMID 28628672)
- [INS protein co-treated with Dexamethasone co-treated with 1-Methyl-3-isobutylxanthine co-treated with Indomethacin] results in increased expression of GALNT15 mRNA (PMID 28628672)
- [INS protein co-treated with Dexamethasone co-treated with 1-Methyl-3-isobutylxanthine co-treated with Indomethacin co-treated with bisphenol F] results in decreased expression of GALNT16 mRNA (PMID 28628672)
- [INS protein co-treated with Dexamethasone co-treated with 1-Methyl-3-isobutylxanthine co-treated with Indomethacin co-treated with bisphenol A] results in decreased expression of GAPDH mRNA (PMID 28628672)
- [INS protein co-treated with Dexamethasone co-treated with 1-Methyl-3-isobutylxanthine co-treated with Indomethacin co-treated with bisphenol F] results in decreased expression of GAPDH mRNA (PMID 28628672)
- [INS protein co-treated with Dexamethasone co-treated with 1-Methyl-3-isobutylxanthine co-treated with Indomethacin co-treated with bisphenol F] results in decreased expression of GART mRNA (PMID 28628672)
